# molybdenum insertase (CNX1, UniProt Q39054)

Organism: Arabidopsis thaliana
Cofactors: Magnesium
EC: 2.10.1.1; 2.7.7.75

## Function
Molybdenum insertase, located in the cytosol, is a two-domain protein that catalyzes the fourth and fifth reactions in molybdenum cofactor biosynthesis. The smaller C-terminal Cnx1G domain functions as a molybdopterin molybdotransferase and activates molybdopterin for molybdenum insertion. The product of this reaction, molybdopterin adenine dinucleotide (MPT-AMP), is then transferred to the larger N-terminal Cnx1E domain which exhibits molybdopterin adenylyltransferase activity and inserts molybdenum into the dithiolene of molybdopterin. Molybdenum insertase requires a divalent cation (e.g. magnesium) as a cofactor.

## Reactions catalysed
Adenosine triphosphate + Molybdopterin + Hydrogen Ion => Molybdopterin-AMP + Pyrophosphate
Molybdopterin-AMP + Molybdate + Hydrogen Ion => Adenosine monophosphate + Water + molybdenum cofactor (Moco)